Relations of Homo sapiens ANPEP in Comparative Toxicogenomics Database, through Pathway Commons
Gene-to-gene relations here were derived automatically, often by joining two papers through a shared chemical. They need not mean that one gene acts on the other.

ANPEP has its expression controlled by TGFB1 [PMID 30165855].
ANPEP has its state changed by AQP7 [PMID 11972053, 32406909]; AQP9 [PMID 11972053, 19341753, 32406909]; AS3MT [PMID 28537708, 32406909]; CTSL [PMID 23968587, 32406909]; GSTO1 [PMID 16930657, 32406909]; PNP [PMID 12928150, 19248796, 32406909]; SLCO1B1 [PMID 16479312, 32406909].
ANPEP is affected by 1,10-phenanthroline [PMID 17109655]; 17beta-estradiol [PMID 22574217, 30165855]; 2,3,7,8-tetrachlorodibenzodioxine [PMID 11489354, 19933214, 20106945, 21632981, 21998131]; 2-palmitoylglycerol [PMID 37199045]; 3,3',4,4',5-pentachlorobiphenyl [PMID 35618242]; 4-hydroxyphenyl retinamide [PMID 15958647]; 5-aza-2'-deoxycytidine [PMID 15946563, 19194470]; Arsenic [PMID 25304211]; Arsenic Trioxide [PMID 15949261]; BKM120 [PMID 36139627]; Bisphenol B [PMID 34186270]; Dasatinib [PMID 18180381]; L-ascorbic acid [PMID 17639512]; N(alpha)-methyl-L-tryptophan [PMID 31054353]; Selenium [PMID 19244175]; acetylsalicylic acid [PMID 16216591]; aflatoxin B1 [PMID 27153756]; all-trans-retinoic acid [PMID 33167477]; aminoglycoside [PMID 6142864]; arsenite(3-) [PMID 32406909]; benzene [PMID 19162166]; benzo[a]pyrene [PMID 27901495]; bisphenol A [PMID 30903817, 34186270]; cadmium atom [PMID 29741670]; cannabidiol [PMID 27932991].
ANPEP is affected by cisplatin [PMID 27594783]; cobalt dichloride [PMID 19320972, 20105288, 24386269]; copper(II) chloride [PMID 17211630]; copper(II) sulfate [PMID 19549813]; crocidolite asbestos [PMID 19446018, 24160326]; cyclosporin A [PMID 20106945, 25562108, 27989131]; daidzein [PMID 27424125]; daidzein 7-O-beta-D-glucoside [PMID 27424125]; deoxynivalenol [PMID 31863870, 35307453]; dicrotophos [PMID 28302478]; diethylstilbestrol [PMID 19371625]; ethylenediaminetetraacetic acid [PMID 17109655]; genistein [PMID 27424125]; genistein 7-O-beta-D-glucoside [PMID 27424125]; glycitein [PMID 27424125]; glycitin [PMID 27424125]; ivermectin [PMID 32959892]; methotrexate [PMID 2877729]; methylmercury chloride [PMID 28001369]; mifepristone [PMID 17584828]; nickel atom [PMID 23195993, 24768652, 25583101]; paracetamol [PMID 29067470]; poly(ethylene glycol) [PMID 24888373]; porphyrins [PMID 19189318]; potassium chromate [PMID 22714537].
ANPEP is affected by quercetin [PMID 17639512]; rotenone [PMID 8833408]; silicon dioxide [PMID 25895662]; sotorasib [PMID 36139627]; tert-butyl hydroperoxide [PMID 15336504]; thimerosal [PMID 27188386]; trametinib [PMID 36139627]; troglitazone [PMID 19140230]; valproic acid [PMID 25979313, 28001369, 28853863, 29154799, 29201983]; vorinostat [PMID 27188386]; zoledronic acid [PMID 24714768].
ANPEP is in a complex with G3BP1.